Cholecalciferol
Leucoraja erinaceus, Comparative Toxicogenomics Database, MeSH D002762

Cholecalciferol results in increased activity of protein:
- NR1H5 (PMID 17567710)
